Ortholog: protein CROWDED NUCLEI
KEGG ortholog K27866
Symbol: CRWN, LINC

Functional classification:
* KEGG Orthology (KO) > Brite Hierarchies > Protein families: genetic information processing > Chromosome and associated proteins
* Chromosome and associated proteins > Eukaryotic type > Centrosome formation proteins > LINC complex

Genes in model organisms:
* Arabidopsis thaliana (thale cress): LINC2, LINC1, LINC3, LINC4
* Oryza sativa japonica (Japanese rice): B1143G03.1, NMCP1A

References:
* Wang H et al. Arabidopsis CROWDED NUCLEI (CRWN) proteins are required for nuclear size control and heterochromatin organization. BMC Plant Biol 13:200 (2013) PMID:24308514
